Events in order:
1. Molecular initiating event: Activation, Pregnane-X receptor, NR1I2 [molecular level]
2. Key event: Induction, Upregulation of glucuronyltransferase activity [molecular level]
3. Key event: Increased, Clearance of thyroxine from serum [tissue level]
4. Key event: Thyroxine (T4) in serum, Decreased [tissue level]
5. Key event: Thyroxine (T4) in neuronal tissue, Decreased [organ level]
6. Key event: Hippocampal gene expression, Altered [tissue level]
7. Key event: Hippocampal anatomy, Altered [tissue level]
8. Key event: Hippocampal Physiology, Altered [tissue level]
9. Adverse outcome: Loss, Cochlear function [organ level]

Causal links:
- Activation, Pregnane-X receptor, NR1I2 -> Induction, Upregulation of glucuronyltransferase activity (adjacent)
- Induction, Upregulation of glucuronyltransferase activity -> Increased, Clearance of thyroxine from serum (adjacent)
- Increased, Clearance of thyroxine from serum -> Thyroxine (T4) in serum, Decreased (adjacent)
- Thyroxine (T4) in serum, Decreased -> Thyroxine (T4) in neuronal tissue, Decreased (adjacent)
- Thyroxine (T4) in neuronal tissue, Decreased -> Hippocampal gene expression, Altered (adjacent)
- Hippocampal gene expression, Altered -> Hippocampal anatomy, Altered (adjacent)
- Hippocampal anatomy, Altered -> Hippocampal Physiology, Altered (adjacent)
- Hippocampal Physiology, Altered -> Loss, Cochlear function (adjacent)

Taxa (evidence): rat
Life stages: Fetal to Parturition (moderate), Nursing Child (moderate)

Name: Upregulation of Thyroid Hormone Catabolism via Activation of Hepatic Nuclear Receptors, and Subsequent Adverse Neurodevelopmental Outcomes in Mammals
Adverse outcome pathway 8, AOP-Wiki. Short name: Nuclear receptor induced TH Catabolism and Developmental Hearing Loss
OECD status: Under Development

Abstract:
Data from rodent studies demonstrate that thyroid hormone disruption during cochlear development culminates in ototoxicity. Developmental exposure of rats to polychlorinated biphenyls (PCBs) results in a low-frequency hearing loss in adult offspring (Goldey et al., 1995a; Herr et al., 1996; 2001; Crofton and Rice, 1999; Laskey et al., 2002). A body of work now supports the hypothesis that this ototoxicity results from PCB-induced hypothyroxinemia during a critical period of auditory development. Evidence for this hypothesis includes: a correlation between the severity of functional auditory impairment and the degree of thyroid hormone depletion (Goldey et al., 1995a; 1995b; Goldey and Crofton, 1998; Crofton, 2004), a cross-fostering study demonstrating that the critical exposure period is postnatal (Crofton et al., 2000a), and amelioration of the hearing loss following postnatal thyroxine replacement (Goldey and Crofton, 1998). Below an adverse outcome pathway is described for chemicals that activate xenobiotic nuclear receptors, including AhR, CAR, and PXR, leading to thyroid hormone disruption during cochlear development and resulting in permanent auditory loss.
This AOP is a revision and update of the original started on the Chemical Mode of Action wiki sponsored by WHO/IPCS. This MOA was described and published by Crofton and Zoeller 2005).

Background:
This AOP is an update of the WHO/IPCS MOA developed in 2005 by Crofton and Zoeller (Crit Rev Toxicol 2005).
Crofton KM, Zoeller RT. Mode of action: neurotoxicity induced by thyroid hormone disruption during development--hearing loss resulting from exposure to PHAHs. Crit Rev Toxicol. 2005 Oct-Nov;35(8-9):757-69. PMID: 6417043

Weight of evidence:
Summary Table
Provide an overall summary of the weight of evidence based on the evaluations of the individual linkages from the Key Event Relationship pages.
Concordance of dose-response relationships
Multiple studies provide limited (2-3 doses) dose-response data for many of the key events. These studies demonstrate similar magnitudes of effect on circulating hormones for doses of PCBs that are within an order of magnitude (3-25 mg/kg/day for Aroclor 1254) (e.g.,Morse et al., 1996; Goldey et al., 1998). Very limited data are available correlating any of the key events. One exception is the relationship between circulating serum T4 concentrations during development and the magnitude of hearing loss (Crofton, 2004). There is a very good correlation between total serum T4 concentrations on postnatal day (PND) 14 and hearing loss assessed in adult offspring of PCB exposed dams (Figure 2). All of these events occur within a 2-3 fold dose range.
Temporal concordance among the key events and the adverse outcome Strength, consistency, and specificity of association of adverse effect and initiating event Biological plausibility, coherence, and consistency of the experimental evidence Alternative mechanism(s) or MIE(s) that logically present themselves and the extent to which they may detract from the AOP Uncertainties, inconsistencies, and data gaps